20-hydroximino-4,16-pregnadien-3-one
Homo sapiens, Comparative Toxicogenomics Database, MeSH C116515

20-hydroximino-4,16-pregnadien-3-one results in decreased activity of protein:
- CYP17A1 (PMID 11118046)

Interactions in context:
- 20-hydroximino-4,16-pregnadien-3-one binds to and results in increased activity of AR protein (PMID 11118046)
- 20-hydroximino-4,16-pregnadien-3-one inhibits the reaction [Dihydrotestosterone results in increased activity of AR protein] (PMID 11118046)
- 20-hydroximino-4,16-pregnadien-3-one inhibits the reaction [Metribolone binds to AR protein] (PMID 11118046)

Effects on cell and tissue processes:
- 20-hydroximino-4,16-pregnadien-3-one results in decreased androgen biosynthetic process, in Prostate, Cell Line, Tumor (PMID 11118046)
- [20-hydroximino-4,16-pregnadien-3-one results in decreased androgen biosynthetic process] which results in decreased chemical synthesis of Dihydrotestosterone, in Prostate, Cell Line, Tumor (PMID 11118046)
- 20-hydroximino-4,16-pregnadien-3-one inhibits the reaction [Dihydrotestosterone results in increased positive regulation of cell population proliferation], in Prostate, Cell Line, Tumor (PMID 11118046)
- 20-hydroximino-4,16-pregnadien-3-one results in increased positive regulation of cell population proliferation, in Prostate, Cell Line, Tumor (PMID 11118046)
- 20-hydroximino-4,16-pregnadien-3-one results in decreased positive regulation of testosterone secretion, in Serum (PMID 11118046)
